3-(glutathion-S-yl)acetaminophen
Homo sapiens, Comparative Toxicogenomics Database, MeSH C034780

3-(glutathion-S-yl)acetaminophen results in decreased activity of protein:
- GSR (PMID 24038001)
